# 3-O-beta-D-glucopyranosyl-beta-D-glucuronide phosphorylase
EC 2.4.1.392
Class: Transferases > Glycosyltransferases > Hexosyltransferases
Systematic name: 3-O-beta-D-glucopyranosyl-beta-D-glucuronide:phosphate alpha-D-glucosyltransferase
Also called: PBOR_13355 (locus name)

Reaction
  a 3-O-beta-D-glucosyl-beta-D-glucuronoside + phosphate = a beta-D-glucuronoside + alpha-D-glucopyranose 1-phosphate

Reactions in KEGG
  3-O-beta-D-Glucosyl-beta-D-glucuronoside + Orthophosphate <=> beta-D-Glucuronoside + D-Glucose 1-phosphate (R13125)

Substrates
  3-O-beta-D-glucosyl-beta-D-glucuronoside; phosphate

Products
  beta-D-glucuronoside; alpha-D-glucopyranose 1-phosphate

Comment
  The enzyme, characterized from the bacterium Paenibacillus borealis, catalyses a reversible reaction, transferring a glucosyl residue attached by a beta(1,3) linkage to a D-glucuronate residue (either free or as a part of a beta-D-glucuronide) to a free phosphate, generating alpha-D-glucopyranose 1-phosphate.

Orthologs
  3-O-beta-D-glucopyranosyl-beta-D-glucuronide phosphorylase (K26287)

History
  EC 2.4.1.392 created 2022

References
  Isono N et al. Functional characterization of a novel GH94 glycoside phosphorylase, 3-O-beta-d-glucopyranosyl beta-d-glucuronide phosphorylase, and implication of the metabolic pathway of acidic carbohydrates in Paenibacillus borealis. Biochem Biophys Res Commun 625:60-65 (2022) PMID:35947916
